Relations of Homo sapiens MIR4446 in Comparative Toxicogenomics Database, through Pathway Commons

MIR4446 is affected by chromium(6+) [PMID 35101437]; paraquat [PMID 25314302].